Copper chaperone for superoxide dismutase (gene CCS, UniProt O14618, HMDBP08238, locus 11q13); also called Superoxide dismutase copper chaperone

Organism: Homo sapiens
Location: Cytoplasm
General function: Involved in metal ion binding
Specific function: Delivers copper to copper zinc superoxide dismutase (SOD1)
Domains: Sod_Cu (PF00080), HMA (PF00403)

Associated metabolites:
Copper; Ondansetron

Gene Ontology:
Function: ion binding; cation binding; metal ion binding; binding
Process: ion transport; transport; establishment of localization; metal ion transport; cellular metabolic process; metabolic process; superoxide metabolic process; oxygen and reactive oxygen species metabolic process; cation transport; oxidation reduction

References:
PMID 15489334, PMID 17287340, PMID 9295278, PMID 9726962, PMID 15736924, PMID 10677207